Oligodendrocyte lineage cells and depression
Oligodendrocyte lineage cells and depression. Butian Zhou, et al. Mol Psychiatry. 2021;26(1):103-117. PMC7815509, F1

Based on the expression of different special proteins, the origin and development of oligodendrocyte lineage cells can be subdivided into three stages: oligodendrocyte progenitor cells (OPCs), premyelinating oligodendrocytes and mature oligodendrocytes (OLs). Originating from neural stem cells, OL lineage cells begin to express PDGFRα, NG2 (OPCs), galactocerebroside, Oligo2 (premyelinating OLs) and, finally, mature myelin antigens such as MBP and PLP (proteolipid protein). The purple and yellow dashed lines indicate the diverse differentiation potential of OPCs, although this signaling pathway is still under debate.

Automatic matches of the figure's words to Homo sapiens gene names (unchecked): OLIG2, SOX10, BRD7, PC, PDGFRA, NOTCH1, MAG, MOG, MBP
